A compound

Properties
- Formula: C17H20ClN3O2
- Exact mass: 333.1244
- Mol weight: 333.8126

Classification
- Pesticides > Pesticides > Fungicides > Amide fungicides

Name of this compound: Furametpyr
KEGG compound C18503

Cross-references
- CAS: 123572-88-3
- PubChem: 124489177
- ChEBI: 81793
